# phosphatidylinositol-3,4,5-trisphosphate 3-phosphatase and dual-specificity protein phosphatase PTEN
KEGG ortholog K01110
Symbol: PTEN
EC: 3.1.3.16, 3.1.3.48, 3.1.3.67

Reactions catalysed:
* 1-Phosphatidyl-1D-myo-inositol 3-phosphate + H2O <=> 1-Phosphatidyl-D-myo-inositol + Orthophosphate (R03363)
* Phosphatidylinositol-3,4,5-trisphosphate + H2O <=> 1-Phosphatidyl-D-myo-inositol 4,5-bisphosphate + Orthophosphate (R04513)

Pathways:
* Inositol phosphate metabolism (map00562)
* Metabolic pathways (map01100)
* EGFR tyrosine kinase inhibitor resistance (map01521)
* FoxO signaling pathway (map04068)
* Phosphatidylinositol signaling system (map04070)
* Sphingolipid signaling pathway (map04071)
* p53 signaling pathway (map04115)
* Autophagy - animal (map04140)
* mTOR signaling pathway (map04150)
* PI3K-Akt signaling pathway (map04151)
* Longevity regulating pathway - worm (map04212)
* Cellular senescence (map04218)
* Axon regeneration (map04361)
* Focal adhesion (map04510)
* Insulin resistance (map04931)
* Human papillomavirus infection (map05165)
* Human T-cell leukemia virus 1 infection (map05166)
* Pathways in cancer (map05200)
* MicroRNAs in cancer (map05206)
* Chemical carcinogenesis - reactive oxygen species (map05208)
* Endometrial cancer (map05213)
* Glioma (map05214)
* Prostate cancer (map05215)
* Melanoma (map05218)
* Small cell lung cancer (map05222)
* Breast cancer (map05224)
* Hepatocellular carcinoma (map05225)
* Central carbon metabolism in cancer (map05230)
* PD-L1 expression and PD-1 checkpoint pathway in cancer (map05235)
* Diabetic cardiomyopathy (map05415)

Diseases:
* Small cell lung cancer (H00013)
* Prostate cancer (H00024)
* Endometrial cancer (H00026)
* Vulvar cancer (H00029)
* Breast cancer (H00031)
* Melanoma (H00038)
* Glioma (H00042)
* Hepatocellular carcinoma (H00048)
* PTEN hamartoma tumor syndrome (H00539)
* Cowden syndrome (H01222)
* Mycosis fungoides (H01463)
* Meningioma (H01556)
* Diffuse large B-cell lymphoma, not otherwise specified (H02434)
* Macrocephaly/autism syndrome (H02723)

Functional classification:
* KEGG Orthology (KO) > Brite Hierarchies > Protein families: metabolism > Protein phosphatases and associated proteins
* Enzymes > 3. Hydrolases > 3.1  Acting on ester bonds > 3.1.3  Phosphoric-monoester hydrolases > 3.1.3.16  protein-serine/threonine phosphatase
* Enzymes > 3. Hydrolases > 3.1  Acting on ester bonds > 3.1.3  Phosphoric-monoester hydrolases > 3.1.3.48  protein-tyrosine-phosphatase
* Enzymes > 3. Hydrolases > 3.1  Acting on ester bonds > 3.1.3  Phosphoric-monoester hydrolases > 3.1.3.67  phosphatidylinositol-3,4,5-trisphosphate 3-phosphatase
* Protein phosphatases and associated proteins > Protein tyrosine phosphatases (PTPs) > Class I PTPs (Dual specificity phosphatases) > Phosphatase and Tensin homologs (PTEN)

Genes in model organisms:
* Homo sapiens (human): PTEN
* Mus musculus (house mouse): Pten
* Drosophila melanogaster (fruit fly): Pten
* Caenorhabditis elegans (nematode): daf-18
* Saccharomyces cerevisiae (budding yeast): TEP1
* Arabidopsis thaliana (thale cress): PEN2, PEN3, PTEN1
* Rattus norvegicus (rat): Pten
* Danio rerio (zebrafish): ptenb, ptena
* Schizosaccharomyces pombe (fission yeast): ptn1
* Oryza sativa japonica (Japanese rice): 4352052

Cross-references:
* GO: 0004722 0004725 0008138 0016314 0051800

References:
* Li J et al. PTEN, a putative protein tyrosine phosphatase gene mutated in human brain, breast, and prostate cancer. Science 275:1943-7 (1997) PMID:9072974
* Maehama T and Dixon JE. The tumor suppressor, PTEN/MMAC1, dephosphorylates the lipid second messenger, phosphatidylinositol 3,4,5-trisphosphate. J Biol Chem 273:13375-8 (1998) PMID:9593664
